# URATE_DEGRADATION_TO_ALLANTOIN

Organism: Arabidopsis thaliana
Source: PlantGSEA

urate degradation to allantoin

Genes (11):
- BGLU1 (Glycosyl hydrolase superfamily protein)
- BGLU7 (beta glucosidase 7)
- BGLU2 (beta glucosidase 2)
- BGLU8 (beta glucosidase 8)
- BGLU3 (beta glucosidase 2)
- BGLU10 (beta glucosidase 10)
- TTL
- BGLU11 (beta glucosidase 11)
- BGLU4 (beta glucosidase 4)
- BGLU9 (beta glucosidase 9)
- AT2G26230 (uricase / urate oxidase / nodulin 35)

Collection: other
